L-arginine biosynthesis in Xenopus laevis (African clawed frog)

Class: Amino-acid biosynthesis

Sub-pathway: L-arginine from L-ornithine and carbamoyl phosphate
Step 2 of 3: Argininosuccinate synthase, gene ass1, UniProt Q7ZWM4, EC 6.3.4.5
  L-citrulline + L-aspartate + ATP = 2-(N(omega)-L-arginino)succinate + AMP + diphosphate + H(+) [RHEA:10932]
  Location: Cytoplasm, cytosol
  Function: One of the enzymes of the urea cycle, the metabolic pathway transforming neurotoxic amonia produced by protein catabolism into inocuous urea in the liver of ureotelic animals. Catalyzes the formation of arginosuccinate from aspartate, citrulline and ATP and together with ASL it is responsible for the biosynthesis of arginine in most body tissues.
  Evidence for the pathway: by similarity
